Organism: Homo sapiens

Regulation collected from pathway and interaction resources:
- Binding partners, no direction known: CEP63 [HINT, IntAct; PMID 26297806, 35709258]; MAP3K2 [SPIKE; PMID 20936779]; PCM1 [HINT, IntAct; PMID 26297806, 26638075]

Intercellular roles and location: ecm, intracellular, secreted

Target: PIBF1
Identifier: Q8WXW3
Protein name: Progesterone-induced-blocking factor 1